muropeptide:H+ symporter (Protein AmpG, ampG, UniProt P0AE16)

Organism: Escherichia coli K-12

Transport:
GlcNAc-1,6-anhMurNAc-L-Ala-?-D-Glu-DAP-D-Ala: Periplasmic Space => Cytosol; Hydrogen Ion: Periplasmic Space => Cytosol (Active); transporter in Inner Membrane

Function:
Involved in transmembrane transport. Probably acts as a permease in the beta-lactamase induction system and in peptidoglycan recycling.